liquiritin
Rattus norvegicus, Comparative Toxicogenomics Database, MeSH C512196

Liquiritin results in increased expression of protein:
- Gclc, Gclm (PMID 29908794)

Interactions in context:
- liquiritin inhibits the reaction [Monocrotaline results in increased expression of CCL2 mRNA] (PMID 31589899)
- [brucine co-treated with liquiritin] results in decreased activity of CYP2E1 protein (PMID 21800547)
- liquiritin inhibits the reaction [Monocrotaline results in decreased expression of GCLC mRNA] (PMID 29908794)
- liquiritin inhibits the reaction [Monocrotaline results in decreased expression of GCLM mRNA] (PMID 29908794)
- liquiritin inhibits the reaction [Monocrotaline results in increased activity of GPT protein] (PMID 31589899)
- liquiritin inhibits the reaction [Monocrotaline results in decreased expression of GSR mRNA] (PMID 29908794)
- liquiritin inhibits the reaction [Monocrotaline results in decreased expression of GSR protein] (PMID 29908794)
- liquiritin inhibits the reaction [Monocrotaline results in increased expression of HMOX1 mRNA] (PMID 29908794)
- liquiritin inhibits the reaction [Monocrotaline affects the expression of HSPD1 protein] (PMID 31589899)
- liquiritin inhibits the reaction [Monocrotaline results in increased expression of IL6 mRNA] (PMID 31589899)
- liquiritin inhibits the reaction [Monocrotaline results in increased expression of MMP9 protein] (PMID 29908794, 31589899)
- liquiritin inhibits the reaction [Monocrotaline results in increased activity of MPO protein] (PMID 31589899)
- liquiritin inhibits the reaction [Monocrotaline results in decreased expression of NFE2L2 mRNA] (PMID 29908794)
- liquiritin inhibits the reaction [Monocrotaline results in increased expression of NOS2 mRNA] (PMID 31589899)
- liquiritin inhibits the reaction [Monocrotaline results in decreased expression of NQO1 mRNA] (PMID 29908794)
- liquiritin inhibits the reaction [Monocrotaline results in increased expression of RELA protein] (PMID 31589899)
- liquiritin inhibits the reaction [Monocrotaline results in increased expression of SQSTM1 protein] (PMID 29908794)
- liquiritin inhibits the reaction [Monocrotaline results in increased expression of TLR4 protein] (PMID 31589899)
- liquiritin inhibits the reaction [Monocrotaline results in decreased expression of TXN2 mRNA] (PMID 29908794)
- liquiritin inhibits the reaction [Monocrotaline results in decreased expression of TXN2 protein] (PMID 29908794)
- liquiritin inhibits the reaction [Monocrotaline results in decreased expression of TXNRD2 mRNA] (PMID 29908794)
- liquiritin inhibits the reaction [Monocrotaline results in decreased expression of TXNRD2 protein] (PMID 29908794)

Effects on cell and tissue processes:
- liquiritin inhibits the reaction [Monocrotaline results in decreased ATP biosynthetic process], in Liver (PMID 31589899)
- liquiritin inhibits the reaction [Monocrotaline results in increased bilirubin transport], in Serum (PMID 31589899)
- liquiritin inhibits the reaction [Monocrotaline results in increased glutathione metabolic process], in Liver (PMID 29908794)
- liquiritin inhibits the reaction [[Monocrotaline results in increased glutathione metabolic process] which results in decreased abundance of Glutathione], in Liver (PMID 29908794)
- liquiritin inhibits the reaction [[Monocrotaline results in increased glutathione metabolic process] which results in increased abundance of Glutathione Disulfide], in Liver (PMID 29908794)
- liquiritin inhibits the reaction [Monocrotaline results in increased L-aspartate:2-oxoglutarate aminotransferase activity], in Serum (PMID 31589899)
- liquiritin inhibits the reaction [Monocrotaline results in increased leukocyte migration involved in immune response], in Hepatocytes (PMID 31589899)
- liquiritin inhibits the reaction [Monocrotaline results in increased lipid oxidation], in Liver (PMID 29908794)
- liquiritin inhibits the reaction [[Monocrotaline results in increased lipid oxidation] which results in increased abundance of 4-hydroxy-2-nonenal], in Liver (PMID 29908794)
- liquiritin inhibits the reaction [[Monocrotaline results in increased lipid oxidation] which results in increased abundance of Malondialdehyde], in Liver (PMID 29908794)
- liquiritin inhibits the reaction [Monocrotaline results in decreased mitochondrion organization], in Liver (PMID 31589899)
- liquiritin inhibits the reaction [Monocrotaline results in increased necrotic cell death], in Hepatocytes (PMID 31589899)
- liquiritin results in increased negative regulation of estradiol secretion, in Granulosa Cells (PMID 29899696)
- liquiritin inhibits the reaction [Monocrotaline results in increased negative regulation of protein import into nucleus], in Liver (PMID 29908794)
- liquiritin inhibits the reaction [[Monocrotaline results in increased negative regulation of protein import into nucleus] which affects the localization of NFE2L2 protein], in Liver (PMID 29908794)
- liquiritin inhibits the reaction [Monocrotaline results in increased negative regulation of superoxide dismutase activity], in Liver (PMID 29908794)
- liquiritin inhibits the reaction [Monocrotaline results in increased positive regulation of cellular extravasation], in Liver, Leukocytes (PMID 29908794)
- liquiritin inhibits the reaction [Monocrotaline results in increased positive regulation of necrotic cell death], in Liver, Hepatocytes (PMID 29908794)
- liquiritin inhibits the reaction [Monocrotaline results in increased positive regulation of reactive oxygen species biosynthetic process], in Liver (PMID 29908794)
- liquiritin inhibits the reaction [Monocrotaline results in increased reactive oxygen species biosynthetic process], in Liver (PMID 31589899)
